# ZBTB33
Type: protein
Organism: Homo sapiens
Identifier: Q86T24
Protein name: Transcriptional regulator Kaiso

Curated causal relations that act on it:
1. CTNND1 (Catenin delta-1) down-regulates ZBTB33 (indirect).
  Evidence (PMID 23481205; Homo sapiens): Nuclear signaling is affected by the interaction ofp120with kaiso, a transcription factor regulatingwnt-responsive genes. in addition, p120 cytoplasmic localization results in sequestration of kaiso in the cytoplasm and its inactivation